Pathway figure: The neuroendocrine and hormonal regulation linking obesity and sleep through primary brain pathways
Paper: Therapeutic nutrition strategies for the shared pathophysiology of obesity and sleep-disordered breathings. Chunzhuo Xu, et al. Nutr J. 2026;25(NA). PMC12797538, F2
Automatic matches of the figure's words to Homo sapiens gene names (unchecked): AGRP, NPY, CCK, NTS, PPY, MC4R

Caption: Schematic illustration of the neuroendocrine and hormonal regulation linking obesity and sleep through primary brain pathways. Leptin activates receptors in the ARC, inhibiting NPY/AgRP neurons and depolarizing POMC/CART neurons. Insulin stimulates both NPY/AgRP and POMC/CART neurons. The intestinal hormones CCK and PYY act on the NTS to stimulate POMC/CART neurons. The activation of POMC neurons leads to the release of α-MSH, which activates MC3/4R receptors, reducing wakefulness and energy expenditure. POMC/CART neuron activity inhibits orexin release from the LHA, triggering a downregulation of orexin receptor (OX1R and OX2R) mRNA that ultimately mediates reductions in wakefulness and energy expenditure. This reduction in wakefulness and energy expenditure exacerbates obesity over time. Abbreviations: CCK: cholecystokinin; PYY: peptide YY; NTS: nucleus tractus solitarius; ARC: arcuate nucleus; NPY: neuropeptide Y; AGRP: agouti-related peptide; POMC: pro-opiomelanocortin; CART: cocaine- and amphetamine-regulated transcript; LHA: lateral hypothalamus; PVN: paraventricular nucleus; MCH: melanin concentrating hormone; MC3/4R: melanocorfin 3 and 4 receptors; NTS: nucleus of the solitary tract. (Adapted from Ref [53])
